Candidate Homo sapiens genes, from OCR of the figure and alias matching: CSF1, TNFRSF11B, TNFSF11

Caption: Bone remodeling is a process that takes place in the bone remodeling unit (BMU). BMU consists of bone resorbing osteoclasts (OC), bone forming osteoblasts (OB), and osteocytes. The process is regulated by local signals between the cells and by external stimuli. OBs stimulate OC precursors to differentiate into mature OCs by secreting monocyte colony stimulating factor (M-CSF) and RANKL, but may also inhibit the same cells by secreting osteoprotegerin (OPG) that scavenges RANKL, preventing it from binding to the RANK receptors on the OC precursors. OBs are derived from mesenchymal stem cells, a process that is dependent on the Wnt/β-catenin pathway. This pathway is inhibited by sclerostin, which is secreted from osteocytes. Several other factors which affect bone remodeling are mentioned in the text (FGF-23, BMP), but are not shown in this figure.
Paper: Gut Hormones and Their Effect on Bone Metabolism. Potential Drug Therapies in Future Osteoporosis Treatment. Sine Paasch Schiellerup, et al. Front Endocrinol (Lausanne). 2019;10:75. PMC6399108, F1
Pathway figure: Bone remodeling is a process that takes place in the bone remodeling unit (BMU)
